Organism: Bos taurus
Type: enzyme
EC: 4.2.1.3
General function: Energy production and conversion
Specific function: Catalyzes the isomerization of citrate to isocitrate via cis-aconitate.

## Reactions
Citric acid <=> cis-Aconitic acid + Water
cis-Aconitic acid + Water <=> Isocitric acid
Citric acid => Isocitric acid

## Pathways
Carbohydrate metabolism; Isocitrate from oxaloacetate: step 2/2; Tricarboxylic acid cycle

## Associated metabolites
Citric acid; Isocitric acid; Iron

Protein: Aconitate hydratase, mitochondrial (gene ACO2, UniProt P20004, BMDBP00687, locus 5q35)